PDZK1 Protects Against RPE Senescence by Targeting the 14‐3‐3E‐mTOR Axis to Attenuate Early Diabetic Retinopathy
PDZK1 Protects Against RPE Senescence by Targeting the 14‐3‐3ε‐mTOR Axis to Attenuate Early Diabetic Retinopathy. Jian Zhao, et al. Adv Sci (Weinh). 2025 Nov;12(43). PMC12631858, F8

Schematic diagram: PDZK1 inhibits oxidative stress, impaired autophagy flux, and cell senescence by suppressing 14‐3‐3ε‐mTOR pathway in RPE cells, and Nutlin‐3a eliminates senescent RPE cells to mitigate early DR lesions

Automatic matches of the figure's words to Homo sapiens gene names (unchecked): RPE, PDZK1, MTOR
Automatic matches of the figure's words to Mus musculus gene names (unchecked): dm, Rpe, Pdzk1, Mtor
